triethyl phosphate
Homo sapiens, Comparative Toxicogenomics Database, MeSH C009549

Triethyl phosphate binds to gene:
- TP53 (PMID 25510514)

Effects on cell and tissue processes:
- [bufalin affects organophosphate metabolic process] which results in decreased abundance of triethyl phosphate, in A549 Cells (PMID 36924737)
